Pathway figure: Mitochondrial and two extra-mitochondrial pathways of glucose metabolism: (A) the polyol pathway, (B) anaerobic glycolysis, and (C) mitochondrial oxidative phosphorylation
Paper: Cerebrospinal fluid evidence of increased extra-mitochondrial glucose metabolism implicates mitochondrial dysfunction in multiple sclerosis disease progression. William T. Regenold, et al. J Neurol Sci. ;275(1-2):106-112. PMC2584157, F1

Caption: Mitochondrial and two extra-mitochondrial pathways of glucose metabolism: (A) the polyol pathway, (B) anaerobic glycolysis, and (C) mitochondrial oxidative phosphorylation. Pathways are highly simplified.
